A biochemical reaction

[Equation]
L-Aspartate 4-semialdehyde + NAD+ + H2O <=> L-Aspartate + NADH + H+

[Compounds]
  H2O (C00001, H2O)
  NAD+ (C00003, C21H28N7O14P2)
  NADH (C00004, C21H29N7O14P2)
  L-Aspartate (C00049, C4H7NO4)
  H+ (C00080, H)
  L-Aspartate 4-semialdehyde (C00441, C4H7NO3)

[Substrate-product pairs]
  NAD+ / NADH (RC00001)
  L-Aspartate / L-Aspartate 4-semialdehyde (RC00080)

[Pathways]
  Glycine, serine and threonine metabolism (map00260)
  Metabolic pathways (map01100)
  Microbial metabolism in diverse environments (map01120)

[Modules]
  Ectoine degradation, ectoine => aspartate (M00919)

The reaction described above: L-aspartate-4-semialdehyde:NAD+ oxidoreductase
KEGG reaction R09805

[Enzymes]
  (EC 1.2.1.-)

[Orthologs]
  aspartate-semialdehyde dehydrogenase (doeC, K15786)

[Comment]
  aspartate-semialdehyde dehydrogenase
